7-fluoro-2-oxo-4-(2-(4-(thieno(3,2-c)pyridin-4-yl)piperazin-1-yl)ethyl)-1,2-dihydroquinoline-1-acetamide
organism not stated, Comparative Toxicogenomics Database, MeSH C416534

7-fluoro-2-oxo-4-(2-(4-(thieno(3,2-c)pyridin-4-yl)piperazin-1-yl)ethyl)-1,2-dihydroquinoline-1-acetamide affects the activity of protein:
- HTR2C (PMID 23611293)
